MNXR150028: (S)-mandelate dehydrogenase

Reaction: FMNH2 + 2 H(+) + phenylglyoxylate = FMN + mandelate
Mass and charge balanced.
Compounds:
- FMNH2 (MNXM1107623; chebi:57618), C17H21N4O9P, charge -2, SMILES CC1=C(C)C=C2C(=C1)NC1=C(NC(=O)NC1=O)N2C[C@H](O)[C@H](O)[C@H](O)COP(=O)([O-])[O-]
- H(+) (MNXM1; mnx:PROTON), H, charge 1, SMILES [H+]
- phenylglyoxylate (MNXM764; chebi:36656), C8H5O3, charge -1, SMILES O=C([O-])C(=O)C1=CC=CC=C1
- FMN (MNXM1364147; chebi:17621), C17H21N4O9P, charge 0, SMILES CC1=C(C)C=C2C(=C1)N=C1C(=O)NC(=O)N=C1N2C[C@H](O)[C@H](O)[C@H](O)COP(=O)(O)O
- mandelate (MNXM726678; chebi:25147), C8H7O3, charge -1, SMILES O=C([O-])C(O)C1=CC=CC=C1
EC numbers: 1.1.99.31 ((S)-mandelate dehydrogenase)

The same reaction in each source database:
- SABIO-RK 6584: Riboflavin-5-phosphate + Mandelate = Reduced FMN + alpha-Oxo-benzeneacetic acid
